Relations of Homo sapiens IL12RB1 in Comparative Toxicogenomics Database, through Pathway Commons

IL12RB1 is affected by 4-hydroxynon-2-enal [PMID 12419474]; Arsenic [PMID 25304211]; Calcimycin [PMID 21331654]; Fulvic acid [PMID 21331654]; aflatoxin B1 [PMID 30157460]; benzo[a]pyrene [PMID 27901495, 30157460]; benzo[e]pyrene [PMID 30157460]; cisplatin [PMID 27392435]; dexamethasone [PMID 9743329]; ethyl methanesulfonate [PMID 23649840]; formaldehyde [PMID 23649840]; methapyrilene [PMID 30157460]; methyl methanesulfonate [PMID 23649840]; nickel atom [PMID 25583101]; paracetamol [PMID 26690555]; phorbol 13-acetate 12-myristate [PMID 11441113, 21331654]; prenyl diphosphate [PMID 12932289]; prostaglandin E2 [PMID 9743329].